# Glycosylphosphatidylinositol(GPI)-anchor biosynthesis
Organism: Homo sapiens
Source: KEGG-PC, pathway

Members (21):
B2RAU6, DPM2, GPLD1, PIGA, PIGB, PIGC, PIGF, PIGG, PIGH, PIGL, PIGM, PIGN, PIGO, PIGP, PIGQ, PIGV, PIGW, PIGX, PIGY, PIGZ, Q6IB04